Pathway figure: Mechanisms action of aerobic exercise on metabolic and signaling pathway responses in muscle tissue
Paper: Aerobic Exercise and Metformin: A Dual Approach to Enhancing Glycemic Maintenance in Type 2 Diabetes Mellitus. Zahra Eslami, et al. Chonnam Med J. 2025 Jan;61(1). PMC11821983, F2
Automatic matches of the figure's words to Homo sapiens gene names (unchecked): PPARA, PPARD, PPARG, PRKAA1, PRKAA2, PRKAB1, PRKAB2, PRKAG1, PRKAG2, PRKAG3, IRS1, FNDC5
